S-adenosyl-L-methionine:N-acetyldemethylphosphinothricin-tripeptide P-methyltransferase
KEGG reaction R13413

Equation
2 S-Adenosyl-L-methionine + N-Acetyldemethylphosphinothricin tripeptide + Reduced acceptor <=> S-Adenosyl-L-homocysteine + 5'-Deoxyadenosine + L-Methionine + N-Acetylbialaphos + Acceptor

Compounds
* S-Adenosyl-L-methionine (C00019, C15H22N6O5S)
* S-Adenosyl-L-homocysteine (C00021, C14H20N6O5S)
* Acceptor (C00028)
* Reduced acceptor (C00030)
* L-Methionine (C00073, C5H11NO2S)
* 5'-Deoxyadenosine (C05198, C10H13N5O3)
* N-Acetyldemethylphosphinothricin tripeptide (C17950, C12H22N3O7P)
* N-Acetylbialaphos (C17951, C13H24N3O7P)

Substrate-product pairs
* N-Acetyldemethylphosphinothricin tripeptide / N-Acetylbialaphos (RC02376)

Pathways
* Phosphonate and phosphinate metabolism (map00440)
* Biosynthesis of secondary metabolites (map01110)

Enzymes
* N-acetyldemethylphosphinothricin P-methyltransferase (EC 2.1.1.326)

Orthologs
* P-methyltransferase (phpK, K12914)

Comment
* three-step reaction
